Reaction: alpha-D-glucose 6-phosphate + 2 H(+) + Protein histidine = D-glucose + Protein N-phosphohistidine
Mass and charge balanced.
Compounds:
- alpha-D-glucose 6-phosphate (MNXM1105855; chebi:58225), C6H11O9P, charge -2, SMILES O=P([O-])([O-])OC[C@H]1O[C@H](O)[C@H](O)[C@@H](O)[C@@H]1O
- H(+) (MNXM1; mnx:PROTON), H, charge 1, SMILES [H+]
- Protein histidine (MNXM3704; keggC:C00615), C7H8N4O2*2, charge 0, SMILES [*]NC(=O)[C@H](CC1=CNC=N1)NC([*])=O
- D-glucose (MNXM1364061; chebi:4167), C6H12O6, charge 0, SMILES OC[C@H]1OC(O)[C@H](O)[C@@H](O)[C@@H]1O
- Protein N-phosphohistidine (MNXM730390; sabiorkM:1370), C7H9N4O5P*2, charge 0, SMILES [*]NC(=O)C(CC1=CN=CN1P(=O)(O)O)NC([*])=O

The same reaction in each source database:
- SABIO-RK: Protein N-phosphohistidine + D-Glucose = alpha-D-Glucose 6-phosphate + Protein histidine

Names: protein-N(pi)-phosphohistidine--D-glucose phosphotransferase
EC numbers: 2.7.1.199 (protein-N(pi)-phosphohistidine--D-glucose phosphotransferase)
Source identifiers: SABIO-RK 12
MetaNetX MNXR191820
